Adenosinergic Signaling as a Key Modulator of the Glioma Microenvironment and Reactive Astrocytes
Adenosinergic Signaling as a Key Modulator of the Glioma Microenvironment and Reactive Astrocytes. Gabriela N. Debom, et al. Front Neurosci. 2021;15:648476. PMC8766410, F3

Adenosinergic signaling as a therapeutic target for GB treatment. (1) After hypoxia or other insults, microglia and astrocytes become reactive, contributing to the release of ATP into the extracellular space. (2) Our hypothesis is that rapid conversion of ATP to ADO via CD73 activity expressed by both tumor cells and A2-astrocytes in the TME promote immune escape. (3) ADO can sensitize P1 receptors, mainly A2AR, contributing to the maintenance of escape from immune surveillance, and consequently, increasing tumor malignancy and progression. (4) ADO promotes an immunosuppressive TME, which inhibits T lymphocyte recruitment and induces M2-like macrophage/microglia polarization. (5) In contrast, a therapeutic approach blocking CD73 may alter this entire pathway, (6) leading to decreased extracellular ADO. (7) A decreased ADO concentration in the TME may contribute to A1-astrocyte polarization and consequent impairment of tumor growth. A1-astrocytes overexpress A1R, A2BR, and A3R, but this effect has not been elucidated in tumors. (8) In summary, a therapeutic approach aimed at blocking adenosinergic signaling would establish an immune-attractive tumor microenvironment, resulting in the recruitment of effective immune cells to combat tumor cells. ATP, adenosine triphosphate; AMP, adenosine monophosphate; ADO, adenosine; siRNA, small interfering RNA; TME, tumor microenvironment.

Possible Homo sapiens genes, matched automatically to the figure's text: ADO, ADORA2A, ADA, ADORA1, ADORA2B, ADORA3
